MNXR122858: 3-hydroxypetroselinoyl-[acyl-carrier protein] dehydratase

Reaction: a (2E,6Z)-octadecadienoyl-[acp] + H2O = a (3R,6Z)-3-hydroxyoctadec-6-enoyl-[acp]
Mass and charge balanced.
EC numbers: 4.2.1; 4.2.1.-

The same reaction in each source database:
- MetaCyc RXN-9553 (3-hydroxypetroselinoyl-[acyl-carrier protein] dehydratase): a (3R,6Z)-3-hydroxyoctadec-6-enoyl-[acp] => a (2E,6Z)-octadecadienoyl-[acp] + H2O
- ModelSEED rxn25658 (3-hydroxypetroselinoyl-[acyl-carrier protein] dehydratase; RXN-9553.c): 2 H+ + R-3-hydroxypetroselinoyl-ACPs = H2O + Petrosel-2-enoyl-ACPs
